Compound: Erythromycin B
KEGG compound C06653
Also called: Berythromycin

Properties
  Formula: C37H67NO12
  Exact mass: 717.4663
  Mol weight: 717.93

Reactions
  Erythromycin B + NADPH + H+ + Oxygen <=> Erythromycin + NADP+ + H2O (R05521, EC 1.14.13.154)
  S-Adenosyl-L-methionine + Erythromycin D <=> S-Adenosyl-L-homocysteine + Erythromycin B (R05532, EC 2.1.1.254)

Pathways
  Biosynthesis of 12-, 14- and 16-membered macrolides (map00522)
  Metabolic pathways (map01100)
  Biosynthesis of secondary metabolites (map01110)

Modules
  Erythromycin biosynthesis, propanoyl-CoA + methylmalonyl-CoA => deoxyerythronolide B => erythromycin A/B (M00774)

Classification
  Lipids > PK  Polyketides > PK04 Macrolides and lactone polyketides
  Secondary metabolites in pathway maps [br08011.html] > Biosynthetic pathways and modules of secondary metabolites

Comment
  Same as: D03098

Cross-references
  PubChem: 8878
  ChEBI: 28196
  LIPIDMAPS: LMPK04000012
  PDB-CCD: ERB[PDBj]
  J-GLOBAL: J69H
